Ornithine carbamoyltransferase (gene ARGF, UniProt O86412, HMDBP12584); also called OTCase

Organism: Neisseria sicca
EC: 2.1.3.3
Specific function: Reversibly catalyzes the transfer of the carbamoyl group from carbamoyl phosphate (CP) to the N(epsilon) atom of ornithine (ORN) to produce L-citrulline.
Domains: OTCace (PF00185), OTCace_N (PF02729)

Pathways:
L-arginine biosynthesis

Associated metabolites:
Carbamoyl

Gene Ontology:
Biological process: arginine biosynthetic process
Cellular component: cytoplasm
Molecular function: amino acid binding; ornithine carbamoyltransferase activity

References:
PMID 10368955